Regulator: CHD9 (chromodomain helicase DNA binding protein 9)
Species: Homo sapiens
Database: CollecTRI2
Regulator class: candidate transcription cofactor
Content: signed links from curated resources and from text mining of abstracts (ExTRI2); counts in brackets are statements of an increase or a decrease

Activated targets (2):
- BGLAP (bone gamma-carboxyglutamate protein): ExTRI2 (2 up, 0 down); PMID 32295522, 16705189
- RUNX2 (RUNX family transcription factor 2): ExTRI2 (5 up, 0 down); PMID 32295522

Repressed targets (2):
- CDKN1A (cyclin dependent kinase inhibitor 1A): ExTRI2; PMID 33261017
- DCTN6 (dynactin subunit 6): ExTRI2; PMID 33261017

Targets with no sign in the literature, given a positive sign by the database's default rules (5):
- SYT1 (synaptotagmin 1): ExTRI2; PMID 29681568
- BGN (biglycan): ExTRI2; PMID 16705189
- BMP4 (bone morphogenetic protein 4): ExTRI2; PMID 16705189
- NOTCH1 (notch receptor 1): ExTRI2; PMID 29681568
- NFKBIA (NFKB inhibitor alpha): ExTRI2; PMID 29681568
